# MAPKAPK
Organism: Homo sapiens
Source: kinase.com, subfamily

Members (3):
MAPKAPK2, MAPKAPK3, MAPKAPK5